MNXR95510: N-acetyllactosaminide beta-1,3-N-acetylglucosaminyltransferase, Golgi apparatus

Reaction: UDP (MNXM1102128) + Keratan sulfate I biosynthesis, precursor 31 (MNXM11969) = UDP-N-acetyl-alpha-D-glucosamine (MNXM1104529) + Keratan sulfate I biosynthesis, precursor 30 (MNXM11968)
Not balanced or not checked.
Compounds:
- UDP (MNXM1102128; chebi:58223), C9H11N2O12P2, charge -3, SMILES O=C1C=CN([C@@H]2O[C@H](COP(=O)([O-])OP(=O)([O-])[O-])[C@@H](O)[C@H]2O)C(=O)N1
- Keratan sulfate I biosynthesis, precursor 31 (MNXM11969; biggM:ksi_pre31)
- UDP-N-acetyl-alpha-D-glucosamine (MNXM1104529; chebi:57705), C17H25N3O17P2, charge -2, SMILES CC(=O)N[C@H]1[C@@H](OP(=O)([O-])OP(=O)([O-])OC[C@H]2O[C@@H](N3C=CC(=O)NC3=O)[C@H](O)[C@@H]2O)O[C@H](CO)[C@@H](O)[C@@H]1O
- Keratan sulfate I biosynthesis, precursor 30 (MNXM11968; biggM:ksi_pre30)

The same reaction in each source database:
- BiGG AG13T14g (N-acetyllactosaminide beta-1,3-N-acetylglucosaminyltransferase, Golgi apparatus): H+ + Keratan sulfate I biosynthesis, precursor 31 + UDP C9H11N2O12P2 = Keratan sulfate I biosynthesis, precursor 30 + UDP-N-acetyl-D-glucosamine
